Relations of Homo sapiens OTOF in Comparative Toxicogenomics Database, through Pathway Commons
This database curates links between chemicals and genes. Its gene-to-gene pairs are inferred by rule, often only because both genes are linked to the same chemical, so the cited papers may not show a direct effect.

OTOF has its expression controlled by ESR2 [PMID 20404318].
OTOF has its state changed by CXCL8 [PMID 25435355, 28238931]; HSPA1A [PMID 25435355, 31730894].
OTOF is affected by 17beta-estradiol [PMID 17121429, 20404318]; 5-aza-2'-deoxycytidine [PMID 23300844]; Aflatoxin B2 alpha [PMID 30157460]; Arsenic [PMID 25304211]; Butylparaben [PMID 17121429]; N(alpha)-methyl-L-tryptophan [PMID 31054353]; aflatoxin B1 [PMID 27153756, 30157460]; aristolochic acid A [PMID 33212167]; benzo[a]pyrene [PMID 25435355, 27901495, 30157460]; benzo[e]pyrene [PMID 30157460]; bisphenol A [PMID 31601247]; cisplatin [PMID 23300844]; diazinon [PMID 22964155]; disodium selenite [PMID 18175754]; ethylparaben [PMID 37690743]; methapyrilene [PMID 30157460]; methylparaben [PMID 17121429]; rotenone [PMID 29955902].